4-methoxyestradiol
organism not stated, Comparative Toxicogenomics Database, MeSH C045018

Interactions in context:
- COMT protein results in increased chemical synthesis of 4-methoxyestradiol (PMID 20600213)
